# NUS1 deficiency
KEGG variant 116150v1, Homo sapiens
Type: Loss of function
Gene: NUS1  NUS1 dehydrodolichyl diphosphate synthase subunit

Variations:
* mutations; OmimVar: 610463

Networks:
* N-Glycan biosynthesis (nt06015)

Diseases:
* Congenital disorders of glycosylation type I (H00118)

References:
* Park EJ et al. Mutation of Nogo-B receptor, a subunit of cis-prenyltransferase, causes a congenital disorder of glycosylation. Cell Metab 20:448-57 (2014) PMID:25066056
